MiR-155 in Nutrition: Modulating Cancer-Associated Inflammation
The Role of miR-155 in Nutrition: Modulating Cancer-Associated Inflammation. Oana Zanoaga, et al. Nutrients. 2021 Jul;13(7):2245. PMC8308226, F1

The roles of miR-155 in various biological processes. Hypoxia is a common feature in cancer; thus, different hypoxia-inducible factors (HIF) are found to be responsible for the induction of miR-155 in hypoxic conditions due to associated response elements present in the promoter region of miR-155. Furthermore, miR-155 is highly correlated with inflammatory processes, particularly in lung cancer. This can increase the chances of survival of cancer cells by downregulating the von Hippel–Lindau (VHL) tumor suppressor protein—A protein associated with hypoxia, but this can lead to increased angiogenesis. The transforming growth factor (TGF-) can facilitate metastasis by inducing miR-155 expression via Smad4. By targeting and further reducing the Ras homolog family member A (RhoA) protein, miR-155 can lead to the formation of disrupted tight junctions contributing to epithelial cell plasticity, thereby contributing to invasiveness and migratory processes by TGF- -induced epithelial-mesenchymal transition (EMT). Inhibition/downregulation of miR-155 is reported to induce cell cycle arrest (in the G0/G1 phase) and apoptosis; thus, decreasing cancer cell proliferation in both diffuse large B-cell lymphoma (DLBCL) and clear cell renal carcinoma (ccRC). In a different study, it is found that miR-155 contributes to decreased nasopharyngeal carcinoma cells apoptosis via inhibition of the Caspase 3 activity. Moreover, miR-155 is likely to be involved in glucose metabolism, enhancing insulin sensitivity by negatively regulating the CCAAT/enhancer-binding protein β (C/EBPβ), a negative regulator of the insulin signaling pathway, and thereby further enhancing glycolysis. Finally, miR-155 expression is found to be responsible for downregulation of the suppressor of cytokine signaling 1 (SOCS1) in non-small cell lung cancer (NSCLC), which could further lead to poor survival rates.

Candidate Homo sapiens genes, from OCR of the figure and alias matching: IL6, STAT3, JAK1, VHL, SOCS1, SMAD4, RHOA
